Relations of Homo sapiens PSPH in Recon X, through Pathway Commons
Pathway Commons derived these pairs by rule from the database's reactions. Any PMIDs belong to those reactions, and may not test the pair.

PSPH catalyses a step that follows the step catalysed by PSAT1 [PMID 9188776, 9573387, 12213811, 12633500].
PSPH catalyses a step that precedes the step catalysed by CAD [PMID 6469715, 9188776, 9573387, 10347152]; PLD2 [PMID 9188776, 9573387, 11182251]; PTDSS1 [PMID 9188776, 9573387, 9642289, 12213811, 19014349]; PTDSS2 [PMID 9188776, 9573387, 9642289, 12213811, 19014349]; SDS [PMID 2674117, 9188776, 9573387, 12213811, 18342636]; SHMT1 [PMID 8505317, 8611185, 9038835, 9188776, 9573387, 9753690 and 1 more]; SLC1A4 [PMID 9188776, 9573387, 14530974]; SLC1A5 [PMID 9188776, 9573387, 14530974]; SLC38A5 [PMID 9188776, 9573387, 12845534]; SLC3A1 [PMID 9188776, 9573387]; SLC3A2 [PMID 9188776, 9573387, 10734121, 10863037, 14770310]; SLC7A10 [PMID 9188776, 9573387, 10734121, 10863037, 14770310]; SLC7A5 [PMID 9188776, 9573387, 14770309, 14770310]; SLC7A6 [PMID 9188776, 9573387, 14770309, 14770310]; SLC7A9 [PMID 9188776, 9573387]; SPTLC1 [PMID 9188776, 9363775, 9573387, 10722674, 12213811, 17023427 and 10 more]; SPTLC2 [PMID 9188776, 9363775, 9573387, 10722674, 12213811, 17023427 and 10 more].
PSPH controls consumption of O-phospho-L-serine [PMID 9188776, 9573387].
PSPH controls production of L-serine [PMID 9188776, 9573387].